camk2g1 (ZFIN:ZDB-GENE-050913-146)
GO-CAM causal activity model. Organism: Danio rerio.

Annotated activities:
- camk2g1 has calcium/calmodulin-dependent protein kinase activity [mutant phenotype: PMID 20630945]
- camk2g1 acts causally upstream of or within heart jogging [mutant phenotype: PMID 20630945]
- camk2g1 acts causally upstream of or within inner ear receptor cell differentiation [mutant phenotype: PMID 23747599]
- camk2g1 acts causally upstream of or within protein autophosphorylation [mutant phenotype: PMID 20630945]
- camk2g1 acts causally upstream of or within pronephros development [genetic interaction: PMID 21752935]